Pathway figure: Ciliary Signalling and Mechanotransduction in the Pathophysiology of Craniosynostosis
Paper: Ciliary Signalling and Mechanotransduction in the Pathophysiology of Craniosynostosis. Federica Tiberio, et al. Genes (Basel). 2021 Jul;12(7):1073. PMC8306115, F3
Text mining of the figure suggests these Homo sapiens genes: RAB23, GLI3, IHH, SMO, EVC, WDR19, WDR35, IFT43, IFT140, IFT122, TMEM216, NEK1, FLNA, CDC45, MCPH1, CEP57, CEP120, CS, ASPM

Caption: Overview of the primary cilium-related gene products involved in CS pathophysiology. Genes are clustered according to their function and location in the ciliary structures. Gene products labels are coloured after the suture sites (CS type legend) that are prevalently involved in the associated phenotypes (see and for details). The functional ciliary gene clusters and the associated phenotypes indicate some level of genotype/phenotype correlations: (i). the genes encoding adaptor proteins needed for the intraflagellar complex A-mediated retrograde transport (IFT122, IFT43, IFT140, WDR35, WDR19) are found mutated in phenotypes with midline CS, prevalently affecting the sagittal suture; (ii). genes encoding main players of the hedgehog pathway (SMO, GLI3, IHH, EVC and RAB23) are associated with more heterogeneous suture involvement, ranging from single sagittal or unicoronal CS, to bicoronal and multi-suture craniosynostoses; (iii). the genes products involved in the regulation of centrosome cycle, ciliary trafficking and cilium assembly are mutated in syndromes that may feature either midline CS (ASPM, MCPH1, CEP57, TMEM216, FLNA), or uni/bicoronal CS (NEK1, CEP120) up to multisuture CS (CDC45).
